Caption: Schematic representation summarizing the cell-type-dependent selectivity of CCK2 receptor signaling. A, CCK signals through the same CCK2 receptor to use divergent signaling pathways and exert opposing effects on hippocampal basket cells, as described in B and C. B, In PV+ basket cells, CCK2 receptors couple to an unusual, pertussis-toxin-sensitive pathway and ryanodine receptors on calcium stores that ultimately activate a nonselective cationic conductance to depolarize the cells. C, CCK2 receptors signal through the more canonical Gq–PLC pathway in pyramidal cells in conjunction with CB1 receptor signaling to regulate CCK+ basket cell transmission.
Paper: Cell-Type-Specific CCK2 Receptor Signaling Underlies the Cholecystokinin-Mediated Selective Excitation of Hippocampal Parvalbumin-Positive Fast-Spiking Basket Cells. Soo Yeun Lee, et al. J Neurosci. 2011 Jul 27;31(30):10993-11002. PMC3158608, F7
Pathway figure: Schematic representation summarizing the cell-type-dependent selectivity of CCK2 receptor signaling
